Relations of Homo sapiens CASP8 in INOH, through Pathway Commons
These relations were computed from reaction records, so a cited paper may support only one of the underlying steps. Where INOH names a whole class, such as kinases, every member is listed, tested or not.

CASP8 changes the state of BID [PMID 9727491, 9727492, 9873064, 11085743, 11114298, 12419244 and 8 more]; CASP3 [PMID 8700869, 9765224, 14673001, 15470142, 15936998, 16200196 and 6 more].